Regulated entity: MCAT
Type: protein
Organism: Homo sapiens
Identifier: Q8IVS2
Protein name: Malonyl-CoA-acyl carrier protein transacylase, mitochondrial

Curated causal relations that act on it:
MTF1 (Metal regulatory transcription factor 1) increases the expression of MCAT by transcriptional regulation (indirect).
  Evidence (PMID 15378601; Homo sapiens): MRE-binding transcription factor-1 (MTF-1) is a highly conserved heavy metal-induced transcriptional activator. MTF-1 also activates transcription in response to oxidative stress and regulates the expression of several cytoprotective factor genes, including MT, gamma-glutamylcysteine synthetase, and Cu/Zn-superoxide dismutase.